GULP1: pathway-derived functional interactions
Reactome functional interaction network. Organism: Homo sapiens.

- GULP1 is acted on by [activation, same complex] ACAP1.
- GULP1 is functionally linked, without direction, to [same complex, same reaction, shared input] ARF6.